Pathway: alginate biosynthesis
Organism: Pseudomonas savastanoi pv. phaseolicola (Pseudomonas syringae pv. phaseolicola)

Class: Glycan biosynthesis

Member: GDP-mannose 6-dehydrogenase, gene algD, UniProt O07299, EC 1.1.1.132
  GDP-alpha-D-mannose + 2 NAD(+) + H2O = GDP-alpha-D-mannuronate + 2 NADH + 3 H(+) [RHEA:21728]
  Function: Catalyzes the oxidation of guanosine diphospho-D-mannose (GDP-D-mannose) to GDP-D-mannuronic acid, a precursor for alginate polymerization. The alginate layer causes a mucoid phenotype and provides a protective barrier against host immune defenses and antibiotics (By similarity).
